IL16 (interleukin 16 (lymphocyte chemoattractant factor))
Signalling relations curated in SPIKE. Organism: Homo sapiens.

- Interacts with: KCNJ15 (IP) [PMID 16189514]; KCNJ10 (IP) [PMID 16189514]; USHBP1 (IP) [PMID 16713569]; PPP1R12B (IP) [PMID 16189514]; ZNRD2 (IP) [PMID 16189514]; PPP1R12C (IP) [PMID 16189514]; DMRTB1 (IP) [PMID 16189514, 16713569]; CD4 (IP) [PMID 16189514]; EFEMP2 (IP) [PMID 16189514, 16713569]